Operating principles of the cerebral cortex as a six-layered network in primates: beyond the classic canonical circuit model
Operating principles of the cerebral cortex as a six-layered network in primates: beyond the classic canonical circuit model. Yasushi MIYASHITA. Proc Jpn Acad Ser B Phys Biol Sci. 2022 Mar 11;98(3):93-111. PMC8948418, F8

D3M functioning in the whole-brain semantic memory network. A, The two-hub model of the semantic memory network. Many modality-specific cortical regions represent an aspect of conceptual knowledge (e.g., ‘apple’), an object feature (e.g., color of apple), and/or an object-associated feature (e.g., shape of apple tree). The links between each modality specific region and a supramodal hub region (PRC hub) are termed “spokes”. In cued-recall, the representation of object identity is activated in the PRC via the structural encoding process along the ventral visual pathway (green arrows) and then triggers retrieval of associated features or attributes of objects represented in the PRC itself, as well as those represented in lower-order cortical areas (red arrows). B, D3M provides essential circuit mechanisms required for driving the retrieval of nested associations of object-associated features in the distributed memory network by serial backward-propagating signaling through L5 and L6 (curved red arrow). In the PRC hub, D3M receives a high-level representation of the cue stimulus from the area TE and converts it to the to-be-recalled object representation [schema in thick magenta arrow; for details, see Hirabayashi et al. (2014))]. In brief, the conversion of the representations is performed by signal transfer between two functionally different classes of cells identified in the PRC: “cue-holding neurons” (CH, green), which hold information on the presented cue stimulus, and “pair-recall neurons” (PR, purple), whose delay activity encodes the to-be-recalled paired associate of the cue stimulus. Bars and arrows between neurons depict functional connectivity and directed interactions. This retrieval process starts when a cue stimulus is presented, and CH neurons exhibit strong responses. The CH neurons and PR neurons then interact, and the neuronal representations gradually shift to the sought target. Next, the firing rates of the PR neurons gradually increase, via mutual interactions among the PR neurons. Finally, the information of the to-be-recalled target is sent back through backward projections from L5/6 (curved red arrow). I propose that a similar mechanism for conversion of representations is at work in many areas of the semantic memory network.

Candidate Homo sapiens genes, from OCR of the figure and alias matching: RPL23, IGKV1D-43, HTRA1, PPRC1, ASH1L-AS1
